PI3K-AKT signaling pathway
Transcriptional Profiling of Host Cell Responses to Virulent Haemophilus parasuis: New Insights into Pathogenesis. Shulin Fu, et al. Int J Mol Sci. 2018 May;19(5):1320. PMC5983834, F4

KEGG analysis of the PI3K-AKT signaling pathway. The red genes were upregulated.

Candidate Homo sapiens genes, from OCR of the figure and alias matching: EIF4E, TSC2, RHEB, MTOR, EIF4B, RAC1, SYK, BCR, CD19, RBL2, PTEN, BAD, RXRA, MDM2, GRB2, MYC, CCND1
Candidate Mus musculus genes, from OCR of the figure and alias matching: tor, Eif4e, Tsc2, Rheb, Mtor, tp, Eif4b, ras, Rac1, Syk, Bcr, Cle, Cd19, Rbl2, Pten, Bad, Rxra, Mdm2, Grb2, Myc, Ccnd1, Fasl
